Organism: Homo sapiens

Regulation collected from pathway and interaction resources:
YY1 (Transcriptional repressor protein YY1) induces transcription of [this gene product] [DoRothEA-A, ENCODE-proximal, HOCOMOCO, JASPAR, ORegAnno, DoRothEA confidence A; PMID 22951020]
Binding partners, no direction known: ACSF2 [HINT, HuRI, IntAct; PMID 27499296, 32296183]; ACTL6B [HPRD, SPIKE; PMID 16169070]; ANO8 [HPRD, SPIKE; PMID 16169070]; COQ8A [HINT, HuRI, IntAct; PMID 27499296, 32296183]

Intercellular roles and location: intracellular

Target: COQ9
Identifier: O75208
Protein name: Ubiquinone biosynthesis protein COQ9, mitochondrial